MNXR142973: Galactomannan (n=600 repeat units mannose, beta-1,4 man) exchange

Reaction: Galactomannan (n=600 repeat units mannose, alpha-1,4 man) [side 1] = Galactomannan (n=600 repeat units mannose, alpha-1,4 man) [side 2]
Mass and charge balanced. Transport between compartments.
Compounds:
- Galactomannan (n=600 repeat units mannose, alpha-1,4 man) (MNXM147109; biggM:galman600)

The same reaction in each source database:
- BiGG EX_galman600_e (Galactomannan (n=600 repeat units mannose, beta-1,4 man) exchange): Galactomannan (n=600 repeat units mannose, alpha-1,4 man) [model boundary] = Galactomannan (n=600 repeat units mannose, alpha-1,4 man) [extracellular]
